Calm2 (MGI:MGI:103250)
Organism: Mus musculus
Type: Gene Ontology causal activity model

Annotated activities:
- Calm2 has calcium ion binding [PMID 2469574]
- Calm2 acts causally upstream of or within G2/M transition of mitotic cell cycle [PMID 2469574]
Other statements:
- Calm2 (part of voltage-gated potassium channel complex) [PMID 12223552]